EC 1.2.7.3: 2-oxoglutarate synthase (BRENDA)
Synonyms: 2-ketoglutarate ferredoxin oxidoreductase, 2-oxoglutarate ferredoxin oxidoreductase, 2-oxoglutarate oxidoreductase, 2-oxoglutarate:ferredoxin 2-oxidoreductase (CoA-succinylating), 2-oxoglutarate:ferredoxin oxidoreductase, alpha-ketoglutarate oxidoreductase, alpha-ketoglutarate synthase, alpha-ketoglutarate-ferredoxin oxidoreductase, CoA-dependent 2-ketoglutarate oxidoreductase, FOR enzyme, For(OGOR), forDABGE, KGOR, KOR enzyme, Kor(OGOR), OGOR, OOR, oorDABC
BRENDA pathways: citric acid cycle
KEGG pathways: Biosynthesis of secondary metabolites; Microbial metabolism in diverse environments
MetaCyc pathways: TCA cycle V (2-oxoglutarate synthase); TCA cycle VI (Helicobacter); TCA cycle VII (acetate-producers); incomplete reductive TCA cycle; reductive TCA cycle I; reductive TCA cycle II

Yoon, K.S.; Ishii, M.; Kodama, T.; Igarashi, Y. Carboxylation reactions of pyruvate:ferredoxin oxidoreductase and 2-oxoglutarate:ferredoxin oxidoreductase from Hydrogenobacter thermophilus TK-6 (1997), Biosci. Biotechnol. Biochem., 61, 510-513.
Organisms: Hydrogenobacter thermophilus, Hydrogenobacter thermophilus TK-6 / IAM 12695
Natural substrates and products: succinyl-CoA + CO2 + 2 reduced ferredoxin + 2 H+ -> 2-oxoglutarate + CoA + oxidized ferredoxin (CO2 exchange reaction and CO2 fixation, reductive TCA-cycle) [Hydrogenobacter thermophilus, Hydrogenobacter thermophilus TK-6 / IAM 12695]
Substrates and products: 2-oxoglutarate + CoA + oxidized ferredoxin -> succinyl-CoA + CO2 + 2 reduced ferredoxin + 2 H+ [Hydrogenobacter thermophilus, Hydrogenobacter thermophilus TK-6 / IAM 12695]; succinyl-CoA + CO2 + 2 reduced ferredoxin + 2 H+ -> 2-oxoglutarate + CoA + oxidized ferredoxin [Hydrogenobacter thermophilus, Hydrogenobacter thermophilus TK-6 / IAM 12695]

Gehring, U.; Arnon, D.I. Purification and properties of alpha-ketoglutarate synthase from a photosynthetic bacterium (1972), J. Biol. Chem., 247, 6963-6969.
Organisms: Prosthecochloris vibrioformis f. thiosulfatophilum
Substrates and products: succinyl-CoA + CO2 + 2 reduced ferredoxin + 2 H+ <=> 2-oxoglutarate + CoA + 2 oxidized ferredoxin (of several ferredoxins tested, only those from the photosynthetic bacteria Chlorobium thiosulfatophilum, Chromatium, and Rhodospirillum rubrum are effective. The ferredoxins of Clostridium pasteurianum and spinach are poor substitutes for those of photosynthetic bacteria)
Metals and ions: no effect of Mg2+
KM: 0.25 mM for succinyl-CoA (pH and temperature not specified in the publication); 2.6 mM for 2-oxoglutarate (pH and temperature not specified in the publication)
Specific activity: 1.25 µmol/min/mg (pH and temperature not specified in the publication)
Molecular weight: 220000 Da (sucrose density gradient sedimentation)
pH optimum: 7.5-7.8 (optimum with a sharp drop on the acidic side)
Stability: stabilized under anaerobic conditions by a combination of dimercaptoethanol and FeSO4
Storage: 0°C, anaerobic conditions, 2,3-dimercaptoethanol plus FeSO4
Names used: alpha-ketoglutarate synthase

Mai, X.; Adams, M.W.W. Characterization of a fourth type of 2-keto acid-oxidizing enzyme from a hyperthermophilic archaeon: 2-ketoglutarate ferredoxin oxidoreductase from Thermococcus litoralis (1996), J. Bacteriol., 178, 5890-5896.
Organisms: Thermococcus litoralis, Thermococcus litoralis DSM 5473
Natural substrates and products: succinyl-CoA + CO2 + 2 reduced ferredoxin + 2 H+ -> 2-oxoglutarate + CoA + oxidized ferredoxin (enzyme plays a role in synthesis, not in energy conservation) [Thermococcus litoralis, Thermococcus litoralis DSM 5473]
Substrates and products: 2-oxoglutarate + CoA + 2 oxidized ferredoxin -> succinyl-CoA + CO2 + 2 reduced ferredoxin + 2 H+ (pure enzyme does not utilize other 2-keto acids, such as pyruvate, phenylglyoxylate, indolepyruvate, 2-oxobutanoate or 2-oxoisovalerate, as substrates) [Thermococcus litoralis, Thermococcus litoralis DSM 5473]
Metals and ions: Iron-sulfur cluster (contains at least four [4Fe-4S] clusters per mol of holoenzyme) [Thermococcus litoralis]; Mg2+ (stimulates, 2.5 mM) [Thermococcus litoralis]
Activators (+): thiamine diphosphate (0.9 mol per mol of enzyme, stimulates but is not essential, Km: 0.009 mM) [Thermococcus litoralis]
Inhibitors (-): CuSO4 (0.05 mM, complete inhibition) [Thermococcus litoralis]; no inhibition: CO, no inhibition at 5 mM: sodium benzoate, NaF, sodium hypophosphite, NaN3, KCN, 2-oxohexanoate, pyruvate, 2-oxobutyrate [Thermococcus litoralis]; Sodium nitrite (high concentrations) [Thermococcus litoralis]; ZnCl2 (0.1 mM, complete inhibition) [Thermococcus litoralis]
Ki: 5 mM for Sodium nitrite (pH 8.4, 80°C) [Thermococcus litoralis]
KM: 0.008 mM for oxidized ferredoxin (pH 8.4, 80°C, ferredoxin from Pyrococcus furiosus) [Thermococcus litoralis]; 0.04 mM for CoA (pH 8.4, 80°C) [Thermococcus litoralis]; 0.25 mM for 2-oxoglutarate (pH 8.4, 80°C) [Thermococcus litoralis]
Specific activity: 0.15 µmol/min/mg (crude extract, pH 8.4, 80°C) [Thermococcus litoralis]; 22.3 µmol/min/mg (pH 8.4, 80°C, purified enzyme) [Thermococcus litoralis]
Localisation: cytoplasm [Thermococcus litoralis]
Subunits: octamer (2 * 43000 + 2 * 29000 + 2 * 23000 + 2 * 10000, alpha2-beta2-gamma2-delta2, SDS-PAGE) [Thermococcus litoralis]
Molecular weight: 10000 Da (2 * 43000 + 2 * 29000 + 2 * 23000 + 2 * 10000, alpha2-beta2-gamma2-delta2, SDS-PAGE) [Thermococcus litoralis]; 23000 Da (2 * 43000 + 2 * 29000 + 2 * 23000 + 2 * 10000, alpha2-beta2-gamma2-delta2, SDS-PAGE) [Thermococcus litoralis]; 29000 Da (2 * 43000 + 2 * 29000 + 2 * 23000 + 2 * 10000, alpha2-beta2-gamma2-delta2, SDS-PAGE) [Thermococcus litoralis]; 43000 Da (2 * 43000 + 2 * 29000 + 2 * 23000 + 2 * 10000, alpha2-beta2-gamma2-delta2, SDS-PAGE) [Thermococcus litoralis]; 210000 Da (native PAGE) [Thermococcus litoralis]
pH optimum: 9 [Thermococcus litoralis]
pH range: 7-9.5 (50% activity at pH 7.0 and pH 9.5, inactive at pH 5.0 and pH 10.0) [Thermococcus litoralis]
Temperature optimum: 90 °C (above, at pH 8.0) [Thermococcus litoralis]
Temperature range: 70-95 °C (inactive below 25°C, drastical increase of activity at 70°C) [Thermococcus litoralis]
Thermal stability: 80 °C (half-life under anaerobic conditions: about 2 days, 2 mM dithionite, 2 mM dithiothreitol, pH 8.0) [Thermococcus litoralis]
Oxidation stability: oxygen sensitive, half-life of about 5 min [Thermococcus litoralis]
Names used: CoA-dependent 2-ketoglutarate oxidoreductase [Thermococcus litoralis]; KGOR [Thermococcus litoralis]

Yoon, K.S.; Ishii, M.; Igarashi, Y.; Kodama, T. Purification and characterization of 2-oxoglutarate:ferredoxin oxidoreductase from a thermophilic, obligately chemolithoautotrophic bacterium, Hydrogenobacter thermophilus TK-6 (1996), J. Bacteriol., 178, 3365-3368.
Organisms: Hydrogenobacter thermophilus, Hydrogenobacter thermophilus TK-6 / IAM 12695
Natural substrates and products: succinyl-CoA + CO2 + reduced ferredoxin <=> 2-oxoglutarate + CoA + oxidized ferredoxin (involved in reductive TCA-cycle) [Hydrogenobacter thermophilus, Hydrogenobacter thermophilus TK-6 / IAM 12695]
Substrates and products: 2-oxoglutarate + CoA + oxidized ferredoxin <=> succinyl-CoA + CO2 + reduced ferredoxin (no activity with oxalacetate, oxomalonate, 2-oxoisocaproate, or phosphoenolpyruvate. The enzyme reacts with 2-oxobutyrate, pyruvate, and 2-oxoisovalerate at an activity level of less than 0.4 to 0.7% relative to that with 2-oxoglutarate. The enzyme uses 2-oxoglutarate, coenzyme A, and one of several electron acceptors in substrate amounts (ferredoxin isolated from Hydrogenobacter thermophilus, flavin adenine dinucleotide, flavin mononucleotide, or methyl viologen). NAD+, NADP+, and ferredoxins from Chlorella spp. and Clostridium pasteurianum are ineffective) [Hydrogenobacter thermophilus, Hydrogenobacter thermophilus TK-6 / IAM 12695]; succinyl-CoA + CO2 + reduced ferredoxin <=> 2-oxoglutarate + CoA + oxidized ferredoxin [Hydrogenobacter thermophilus, Hydrogenobacter thermophilus TK-6 / IAM 12695]
KM: 0.08 mM for CoA (pH 7.6, 70°C) [Hydrogenobacter thermophilus]; 1.42 mM for 2-oxoglutarate (pH 7.6, 70°C) [Hydrogenobacter thermophilus]
Specific activity: 18 µmol/min/mg (pH 7.6, 70°C) [Hydrogenobacter thermophilus]
Localisation: cytoplasm [Hydrogenobacter thermophilus]
Subunits: dimer (1 * 70000 + 1 * 35000, alphabeta, SDS-PAGE) [Hydrogenobacter thermophilus]
Molecular weight: 35000 Da (1 * 70000 + 1 * 35000, alphabeta, SDS-PAGE) [Hydrogenobacter thermophilus]; 70000 Da (1 * 70000 + 1 * 35000, alphabeta, SDS-PAGE) [Hydrogenobacter thermophilus]; 105000 Da (gel filtration) [Hydrogenobacter thermophilus]
pH optimum: 7.6-7.8 (2-oxoglutarate oxidation reaction) [Hydrogenobacter thermophilus]
Temperature optimum: 80-85 °C [Hydrogenobacter thermophilus]
Thermal stability: 70 °C (22 h, anaerobic conditions, 50% loss of activity) [Hydrogenobacter thermophilus]
Stability: Triton X-100 highly stablizes during purification [Hydrogenobacter thermophilus]
Names used: 2-oxoglutarate:ferredoxin oxidoreductase [Hydrogenobacter thermophilus]; OGOR [Hydrogenobacter thermophilus]

Dörner, E.; Boll, M. Properties of 2-oxoglutarate:ferredoxin oxidoreductase from Thauera aromatica and its role in enzymatic reduction of the aromatic ring (2002), J. Bacteriol., 184, 3975-3983.
Organisms: Thauera aromatica
Protein: korA (O87870), korB (Q8RJQ9) (O87870: alpha-subunit, Q8RJQ9: beta-subunit)
Natural substrates and products: succinyl-CoA + CO2 + 2 reduced ferredoxin + 2 H+ -> 2-oxoglutarate + CoA + 2 oxidized ferredoxin (it is proposed that the enzyme couples the complete acetyl-CoA oxidation to aromatic ring reduction by the use of the low-potential electron shuttle ferredoxin)
Substrates and products: 2-oxoglutarate + CoA + 2 oxidized ferredoxin -> succinyl-CoA + CO2 + 2 reduced ferredoxin + 2 H+ (specific for 2-oxoglutarate)
Cofactors: comparison of cofactor binding motifs of 2-ketoacid:acceptor oxidoreductases; thiamine diphosphate (1.6 mol per mol of enzyme)
Metals and ions: Iron-sulfur cluster (two [4Fe-4S] clusters per ferredoxin, 8.3 mol iron per mol of enzyme, 7.2 mol acid-labile sulfide per mol of enzyme)
KM: 0.01 mM for oxidized ferredoxin (pH 7.8, 30°C); 0.11 mM for 2-oxoglutarate (pH 7.8, 30°C); 0.29 mM for CoA (pH 7.8, 30°C)
kcat: 17 s-1 for 2-oxoglutarate (pH 7.8, 30°C)
Specific activity: 4.8 µmol/min/mg (pH 7.8, 30°C)
Expression: up-regulated (inducible by growth on aromatic substrates and under denitrifiying conditions 10 to 50fold)
Localisation: cytoplasm
Source tissue: activity is increased 10fold to 50fold in Thauera aromatica cells grown under denitrifying conditions on an aromatic substrate compared to that of cells grown on nonaromatic substrates
Subunits: comparison of subunit structure, molecularly and phylogenetically, of several 2-ketoacid: acceptor oxidoreductases; tetramer (2 * 66000 + 2 * 34000, alpha2-beta2, SDS-PAGE)
Molecular weight: 34000 Da (2 * 66000 + 2 * 34000, alpha2-beta2, SDS-PAGE); 66000 Da (2 * 66000 + 2 * 34000, alpha2-beta2, SDS-PAGE); 200000 Da (gel filtration)
pH optimum: 8.3 (glycylglycine buffer)
Stability: 0.5 mM KCl 0.5 M, 10% glycerol 1 mM dithiothreitol, stabilize
Storage: 4°C, anaerobic conditions, 100% N2-atmosphere, 4 mM MgCl2, 1 mM dithiothreitol, 2 mM thiamine diphosphate, 10% glycerol, stable for at least 1 day
Oxidation stability: aerobic conditions, 4°C, 50% loss of activity after 1 day
Names used: 2-oxoglutarate:ferredoxin oxidoreductase; KGOR

Yun, N.R.; Arai, H.; Ishii, M.; Igarashi, Y. The genes for anabolic 2-oxoglutarate:ferredoxin oxidoreductase from Hydrogenobacter thermophilus TK-6 (2001), Biochem. Biophys. Res. Commun., 282, 589-594.
Organisms: Hydrogenobacter thermophilus, Hydrogenobacter thermophilus TK-6 / IAM 12695
Protein: korA (Q9AJM0), korB (Q9AJL9) (Q9AJM0: alpha-subunit, Q9AJL9: beta-subunit) [Hydrogenobacter thermophilus, Hydrogenobacter thermophilus TK-6 / IAM 12695]
Natural substrates and products: 2-oxoglutarate + CoA + oxidized ferredoxin -> succinyl-CoA + CO2 + reduced ferredoxin (involved in carbon dioxide fixation via a reductive TCA cycle) [Hydrogenobacter thermophilus, Hydrogenobacter thermophilus TK-6 / IAM 12695]
Substrates and products: 2-oxoglutarate + CoA + oxidized ferredoxin -> succinyl-CoA + CO2 + reduced ferredoxin (activity of the recombinant enzyme with 2-oxobutyrate, 2-oxoisocaproate, 2-oxoisovalerate, oxalacetate, oxomalonate, pyruvate or phosphoenolpyruvate is less than 5% of the activity with 2-oxoglutarate) [Hydrogenobacter thermophilus, Hydrogenobacter thermophilus TK-6 / IAM 12695]
Specific activity: 0.68 µmol/min/mg (70°C, pH not specified in the publication) [Hydrogenobacter thermophilus]
Function: physiological function (involved in carbon dioxide fixation via a reductive TCA cycle) [Hydrogenobacter thermophilus]
Subunits: x * 67673 (subunit alpha) + x * 32678 (subunit beta), calculated from sequence [Hydrogenobacter thermophilus]; x * 68000 (alpha-subunit) + x * 33000 (beta-subunit), SDS-PAGE [Hydrogenobacter thermophilus]
Molecular weight: 32678 Da (x * 67673 (subunit alpha) + x * 32678 (subunit beta), calculated from sequence) [Hydrogenobacter thermophilus]; 33000 Da (x * 68000 (alpha-subunit) + x * 33000 (beta-subunit), SDS-PAGE) [Hydrogenobacter thermophilus]; 67673 Da (x * 67673 (subunit alpha) + x * 32678 (subunit beta), calculated from sequence) [Hydrogenobacter thermophilus]; 68000 Da (x * 68000 (alpha-subunit) + x * 33000 (beta-subunit), SDS-PAGE) [Hydrogenobacter thermophilus]
Temperature optimum: 70 °C (assay at) [Hydrogenobacter thermophilus]
Cloning: korAB genes, expression in Escherichia coli [Hydrogenobacter thermophilus]
Purification: wild-type and recombinant enzyme [Hydrogenobacter thermophilus]
Names used: OGOR [Hydrogenobacter thermophilus]

Yun, N.R.; Yamamoto, M.; Arai, H.; Ishii, M.; Igarashi, Y. A novel five-subunit-type 2-oxoglutalate:ferredoxin oxidoreductases from Hydrogenobacter thermophilus TK-6 (2002), Biochem. Biophys. Res. Commun., 292, 280-286.
Organisms: Hydrogenobacter thermophilus, Hydrogenobacter thermophilus TK-6 / IAM 12695
Protein: forA (D3DIA1), forB (D3DIA2), forG (D3DIA3), forD (D3DIA0), Q93RA0 (D3DIA1: subunit forA, D3DIA2: subunit forB, D3DIA3: subunit forG, D3DIA0: subunit forD, Q93RA0: subunit forE) [Hydrogenobacter thermophilus, Hydrogenobacter thermophilus TK-6 / IAM 12695]
Natural substrates and products: 2-oxoglutarate + CoA + oxidized ferredoxin -> succinyl-CoA + CO2 + reduced ferredoxin (involved in reductive TCA cycle) [Hydrogenobacter thermophilus, Hydrogenobacter thermophilus TK-6 / IAM 12695]
Substrates and products: 2-oxoglutarate + CoA + oxidized ferredoxin -> succinyl-CoA + CO2 + reduced ferredoxin [Hydrogenobacter thermophilus, Hydrogenobacter thermophilus TK-6 / IAM 12695]
Specific activity: 3.34 µmol/min/mg (70°C, pH not specified in the publication, recombinant enzyme, oxidative decarboxylation of 2-oxoglutarate) [Hydrogenobacter thermophilus]
Subunits: five-subunit-structure: ForA, ForB, ForG, ForD, and ForE [Hydrogenobacter thermophilus]
Temperature optimum: 70 °C (assay at) [Hydrogenobacter thermophilus]
Cloning: expression in Escherichia coli JM109 [Hydrogenobacter thermophilus]
Names used: forDABGE (gene name, five-subunit-structure: ForA, ForB, ForG, ForD, and ForE) [Hydrogenobacter thermophilus]; OGOR [Hydrogenobacter thermophilus]

Yamamoto, M.; Arai, H.; Ishii, M.; Igarashi, Y. Characterization of two different 2-oxoglutarate:ferredoxin oxidoreductases from Hydrogenobacter thermophilus TK-6 (2003), Biochem. Biophys. Res. Commun., 312, 1297-1302.
Organisms: Hydrogenobacter thermophilus, Hydrogenobacter thermophilus TK-6 / IAM 12695
Protein: forA (D3DIA1), forB (D3DIA2), forG (D3DIA3), forD (D3DIA0), Q93RA0, korA (Q9AJM0), korB (Q9AJL9) (forA (D3DIA1), forB (D3DIA2), forG (D3DIA3), forD (D3DIA0), Q93RA0: D3DIA1: subunit forA, D3DIA2: subunit forB, D3DIA3: subunit forG, D3DIA0: subunit forD, Q93RA0: subunit forE; two distinct OGOR enzymes termed Kor and For; korA (Q9AJM0), korB (Q9AJL9): Q9AJM0: subunit korA, Q9AJL9: subunit korB; two distinct OGOR enzymes termed Kor and For) [Hydrogenobacter thermophilus, Hydrogenobacter thermophilus TK-6 / IAM 12695]
Natural substrates and products: 2-oxoglutarate + CoA + oxidized ferredoxin -> succinyl-CoA + CO2 + reduced ferredoxin (one of the key enzymes of the reductive TCA cycle. The physiological function is the reductive carboxylation of succinyl-CoA to produce 2-oxoglutarate, growth under aerobic conditions. Under anaerobic conditions only the Kor enzyme is expressed. The enzyme For supports the optimal growth of the organism in the presence of oxygen) [Hydrogenobacter thermophilus, Hydrogenobacter thermophilus TK-6 / IAM 12695]
Substrates and products: 2-oxoglutarate + CoA + oxidized ferredoxin -> succinyl-CoA + CO2 + reduced ferredoxin [Hydrogenobacter thermophilus, Hydrogenobacter thermophilus TK-6 / IAM 12695]
KM: 0.026 mM for CoA (pH 7.8, 70°C, recombinant For) [Hydrogenobacter thermophilus]; 0.08 mM for CoA (pH 7.8, 70°C, recombinant Kor) [Hydrogenobacter thermophilus]; 1.4 mM for 2-oxoglutarate (pH 7.8, 70°C, recombinant Kor) [Hydrogenobacter thermophilus]; 2.9 mM for 2-oxoglutarate (pH 7.8, 70°C, recombinant For) [Hydrogenobacter thermophilus]
Specific activity: the specific activity of For is approximately one-tenth of that of Kor [Hydrogenobacter thermophilus]; 35.2 µmol/min/mg (pH 7.8, 70°C, recombinant Kor) [Hydrogenobacter thermophilus]
Function: physiological function (the For enzyme supports the optimal growth of the organism in the presence of oxygen) [Hydrogenobacter thermophilus]
Expression: the For enzyme is expressed constitutively during oxygen respiration. Little expression of For is observed during cultivation under conditions of nitrate respiration [Hydrogenobacter thermophilus]; the Kor enzyme is constitutively expressed during respiration of either oxygen or nitrate respiration [Hydrogenobacter thermophilus]
Subunits: oligomer (the For enzyme has a five-subunit-type structure, the molar ratio of ForA:ForB:ForG:ForD:ForE is 1.0:1.04:1.02:0.98:0.2, the sum of the calculated MWs of the five For subunits is 136 kDa) [Hydrogenobacter thermophilus]
Molecular weight: 230000 Da (recombinant For, gel filtration) [Hydrogenobacter thermophilus]
pH optimum: 7.7 (recombinant Kor) [Hydrogenobacter thermophilus]; 8.7 (recombinant For, at 70°C, optimum varies between buffers) [Hydrogenobacter thermophilus]
pH range: 7-9.7 (pH 7.0: about 45% of maximal activity, pH 9.7: about 65% of maximal activity, recombinant For) [Hydrogenobacter thermophilus]
Temperature optimum: 80 °C (recombinant For enzyme) [Hydrogenobacter thermophilus]
Temperature range: 60-90 °C (60°C: about 35% of maximal activity, 90°C: about 50% of maximal activity, recombinant For, the recombinant For enzyme is inactive at room temperature) [Hydrogenobacter thermophilus]
Thermal stability: 70 °C (recombinant Kor, about 70% loss of activity under aerobic conditions, no loss of activity under anaerobic conditions) [Hydrogenobacter thermophilus]; 80 °C (recombinant For, about 70% loss of activity under aerobic conditions, no loss of activity under anaerobic conditions) [Hydrogenobacter thermophilus]; 80 °C (recombinant Kor, about 95% loss of activity under aerobic conditions, about 25% loss of activity under anaerobic conditions) [Hydrogenobacter thermophilus]; 90 °C (recombinant For, about 90% loss of activity under aerobic conditions, about 30% loss of activity under anaerobic conditions) [Hydrogenobacter thermophilus]
Cloning: expression of forDABGE in Escherichia coli JM109, structure of gene cluster [Hydrogenobacter thermophilus]; expression of korAB in Escherichia coli JM109, structure of gene cluster [Hydrogenobacter thermophilus]
Names used: FOR enzyme [Hydrogenobacter thermophilus]; KOR enzyme [Hydrogenobacter thermophilus]; OGOR [Hydrogenobacter thermophilus]

Yamamoto, M.; Arai, H.; Ishii, M.; Igarashi, Y. Role of two 2-oxoglutarate:ferredoxin oxidoreductases in Hydrogenobacter thermophilus under aerobic and anaerobic conditions (2006), FEMS Microbiol. Lett., 263, 189-193.
Organisms: Hydrogenobacter thermophilus, Hydrogenobacter thermophilus TK-6 / IAM 12695
Substrates and products: 2-oxoglutarate + CoA + oxidized methyl viologen -> succinyl-CoA + CO2 + reduced methyl viologen [Hydrogenobacter thermophilus, Hydrogenobacter thermophilus TK-6 / IAM 12695]
Function: physiological function (2-oxoglutarate:ferredoxin oxidoreductase Kor is essential for anaerobic growth. The activity of 2-oxoglutarate:ferredoxin oxidoreductases For supports robust aerobic growth) [Hydrogenobacter thermophilus]
Cloning: expression in Escherichia coli [Hydrogenobacter thermophilus]
Names used: OGOR [Hydrogenobacter thermophilus]

Yamamoto, M.; Ikeda, T.; Arai, H.; Ishii, M.; Igarashi, Y. Carboxylation reaction catalyzed by 2-oxoglutarate:ferredoxin oxidoreductases from Hydrogenobacter thermophilus (2010), Extremophiles, 14, 79-85.
Organisms: Hydrogenobacter thermophilus, Hydrogenobacter thermophilus TK-6 / IAM 12695
Protein: Q93RA3, Q93RA2, korA (Q9AJM0), korB (Q9AJL9) (Q93RA3, Q93RA2: Q93RA3: subunit forA, Q93RA2: subunit forB; korA (Q9AJM0), korB (Q9AJL9): Q9AJM0: subunit korA, Q9AJL9: subunit korB) [Hydrogenobacter thermophilus, Hydrogenobacter thermophilus TK-6 / IAM 12695]
Natural substrates and products: succinyl-CoA + CO2 + 2 reduced ferredoxin + 2 H+ -> 2-oxoglutarate + CoA + oxidized ferredoxin (key enzyme in reductive tricarboxylic acid cycle) [Hydrogenobacter thermophilus, Hydrogenobacter thermophilus TK-6 / IAM 12695]
Substrates and products: 2-oxoglutarate + CoA + oxidized ferredoxin <=> succinyl-CoA + CO2 + 2 reduced ferredoxin + 2 H+ [Hydrogenobacter thermophilus, Hydrogenobacter thermophilus TK-6 / IAM 12695]; succinyl-CoA + CO2 + 2 reduced ferredoxin + 2 H+ <=> 2-oxoglutarate + CoA + oxidized ferredoxin [Hydrogenobacter thermophilus, Hydrogenobacter thermophilus TK-6 / IAM 12695]
KM: 0.00055 mM for reduced ferredoxin (isozyme Kor, in 10 mM MOPS, pH 6.8, at 70°C) [Hydrogenobacter thermophilus]; 0.0025 mM for reduced ferredoxin (isozyme For, in 10 mM MOPS, pH 6.8, at 70°C) [Hydrogenobacter thermophilus]
Cloning: expression in Escherichia coli [Hydrogenobacter thermophilus]
Names used: 2-oxoglutarate:ferredoxin oxidoreductase [Hydrogenobacter thermophilus]; For(OGOR) [Hydrogenobacter thermophilus]; Kor(OGOR) [Hydrogenobacter thermophilus]; OGOR [Hydrogenobacter thermophilus]

Fukuda, E.; Kino, H.; Matsuzawa, H.; Wakagi, T. Role of a highly conserved YPITP motif in 2-oxoacid:ferredoxin oxidoreductase: heterologous expression of the gene from Sulfolobus sp.strain 7, and characterization of the recombinant and variant enzymes (2001), Eur. J. Biochem., 268, 5639-5646.
Organisms: Sulfolobus sp.
kcat/KM: 0.52 mM-1 s-1 for 2-oxoglutarate (80°C, pH 7.5, mutant enzyme I255V); 3.4 mM-1 s-1 for 2-oxoglutarate (80°C, pH 7.5, mutant enzyme T256S); 3.6 mM-1 s-1 for 2-oxoglutarate (80°C, pH 7.5, mutant enzyme Y253F); 4.3 mM-1 s-1 for 2-oxoglutarate (80°C, pH 7.5, mutant enzyme P254G); 4.6 mM-1 s-1 for 2-oxoglutarate (80°C, pH 7.5, mutant enzyme I255L); 7.7 mM-1 s-1 for 2-oxoglutarate (80°C, pH 7.5, mutant enzyme I255M); 8.3 mM-1 s-1 for 2-oxoglutarate (80°C, pH 7.5, mutant enzyme I255S); 15 mM-1 s-1 for 2-oxoglutarate (80°C, pH 7.5, mutant enzyme T256A); 20 mM-1 s-1 for 2-oxoglutarate (80°C, pH 7.5, mutant enzyme T256V); 21.8 mM-1 s-1 for 2-oxoglutarate (80°C, pH 7.5, natural enzyme); 23.6 mM-1 s-1 for 2-oxoglutarate (80°C, pH 7.5, recombinant enzyme)

Gilbreath, J.J.; West, A.L.; Pich, O.Q.; Carpenter, B.M.; Michel, S.; Merrell, D.S. Fur activates expression of the 2-oxoglutarate oxidoreductase genes (oorDABC) in Helicobacter pylori (2012), J. Bacteriol., 194, 6490-6497.
Organisms: Helicobacter pylori, Helicobacter pylori DSM 1
Natural substrates and products: 2-oxoglutarate + CoA + oxidized ferredoxin -> succinyl-CoA + CO2 + reduced ferredoxin + H+ [Helicobacter pylori, Helicobacter pylori DSM 1]
Expression: up-regulated (the expression of the oorDABC genes is activated by ferric uptake regulator under iron-replete conditions) [Helicobacter pylori]
Subunits: heterotetramer (1 * 10000 + 1 * 43000 + 1 * 33000 + 1 * 24000) [Helicobacter pylori]
Molecular weight: 10000 Da (1 * 10000 + 1 * 43000 + 1 * 33000 + 1 * 24000) [Helicobacter pylori]; 24000 Da (1 * 10000 + 1 * 43000 + 1 * 33000 + 1 * 24000) [Helicobacter pylori]; 33000 Da (1 * 10000 + 1 * 43000 + 1 * 33000 + 1 * 24000) [Helicobacter pylori]; 43000 Da (1 * 10000 + 1 * 43000 + 1 * 33000 + 1 * 24000) [Helicobacter pylori]
Names used: 2-oxoglutarate oxidoreductase [Helicobacter pylori]; alpha-ketoglutarate oxidoreductase [Helicobacter pylori]; OOR [Helicobacter pylori]; oorDABC (operon name) [Helicobacter pylori]

Buchanan, B.B.; Evans, M.C.W. The synthesis of alpha-ketoglutarate from succinate and carbon dioxide by a subcellular preparation of a photosynthetic bacterium (1965), Proc. Natl. Acad. Sci. USA, 54, 1212-1218.
Organisms: Prosthecochloris vibrioformis f. thiosulfatophilum, Prosthecochloris vibrioformis f. thiosulfatophilum Tassajara
Natural substrates and products: succinyl-CoA + CO2 + 2 reduced ferredoxin + 2 H+ -> 2-oxoglutarate + CoA + 2 oxidized ferredoxin (may be involved in glutamate synthesis) [Prosthecochloris vibrioformis f. thiosulfatophilum, Prosthecochloris vibrioformis f. thiosulfatophilum Tassajara]
Substrates and products: succinyl-CoA + CO2 + 2 reduced ferredoxin + 2 H+ -> 2-oxoglutarate + CoA + 2 oxidized ferredoxin [Prosthecochloris vibrioformis f. thiosulfatophilum, Prosthecochloris vibrioformis f. thiosulfatophilum Tassajara]
Names used: alpha-ketoglutarate synthase [Prosthecochloris vibrioformis f. thiosulfatophilum]

Adams, M.; Holden, J.; Menon, A.; Schut, G.; Grunden, A.; Hou, C.; Hutchins, A.; Jenney F.E., J.; Kim, C.; Ma, K.; Pan, G.; Roy, R.; Sapra, R.; Story, S.; Verhagen, M. Key role for sulfur in peptide metabolism and in regulation of three hydrogenases in the hyperthermophilic archaeon Pyrococcus furiosus (2001), J. Bacteriol., 183, 716-724 .
Organisms: Pyrococcus furiosus
Substrates and products: 2-oxoglutarate + CoA + oxidized methyl viologen -> succinyl-CoA + CO2 + reduced methyl viologen
Expression: up-regulated (higher specific activity when cultures are grown on peptides-plus-S(0) medium than in cells using maltose as the sole carbon source)
Names used: KGOR

Chen, P.Y.; Li, B.; Drennan, C.L.; Elliott, S.J. A reverse TCA cycle 2-oxoacid ferredoxin oxidoreductase that makes C-C bonds from CO2 (2019), Joule, 3, 595-611 .
Organisms: Magnetococcus marinus, Magnetococcus marinus MC-1
Protein: Mmc1_1749 (A0L8G4), Mmc1_1750 (A0L8G5) (A0L8G4 i.e. pyruvate flavodoxin/ferredoxin oxidoreductase domain protein, A0L8G5 i.e. beta subunit) [Magnetococcus marinus, Magnetococcus marinus MC-1]
Substrates and products: 2-oxoglutarate + CoA + 2 oxidized ferredoxin <=> succinyl-CoA + CO2 + 2 reduced ferredoxin + 2 H+ [Magnetococcus marinus, Magnetococcus marinus MC-1]; enzyme is both CO2-fixing and 2-oxoglutarate oxidizing. Negligible activity with other 2-oxoacids, including glyoxylate, pyruvate, 2-oxobutyrate, 2-oxoisovalerate, 3-methyl-2-oxovalerate, phenylpyruvate and oxaloacetate and 2-oxoadipate [Magnetococcus marinus, Magnetococcus marinus MC-1]; succinyl-CoA + CO2 + 2 reduced ferredoxin + 2 H+ -> 2-oxoglutarate + CoA + 2 oxidized ferredoxin [Magnetococcus marinus, Magnetococcus marinus MC-1]
Cofactors: [4Fe-4S]-center (protein contains 3.6 mol of iron and 3.4 mol of sulfur per mol of alphabeta heterodimer) [Magnetococcus marinus]
KM: 0.64 mM for 2-oxoglutarate (mutant E45Q, pH 7.5, temperature not specified in the publication) [Magnetococcus marinus]; 0.97 mM for 2-oxoglutarate (wild-type, pH 7.0, temperature not specified in the publication) [Magnetococcus marinus]; 1.3 mM for reduced ferredoxin (wild-type, pH 7.0, temperature not specified in the publication) [Magnetococcus marinus]; 1.8 mM for oxidized ferredoxin (wild-type, pH 7.0, temperature not specified in the publication) [Magnetococcus marinus]; 1.8 mM for 2-oxoglutarate (mutant Y436F, pH 7.5, temperature not specified in the publication) [Magnetococcus marinus]; 4.4 mM for 2-oxoglutarate (wild-type, pH 8.5, temperature not specified in the publication) [Magnetococcus marinus]; 4.9 mM for 2-oxoglutarate (wild-type, pH 7.5, temperature not specified in the publication) [Magnetococcus marinus]; 6.8 mM for CoA (wild-type, pH 8.5, temperature not specified in the publication) [Magnetococcus marinus]; 10 mM for CoA (wild-type, pH 7.0, temperature not specified in the publication) [Magnetococcus marinus]; 32 mM for succinyl-CoA (wild-type, pH 7.0, temperature not specified in the publication) [Magnetococcus marinus]
kcat: 0.45 s-1 for succinyl-CoA (wild-type, pH 7.0, temperature not specified in the publication) [Magnetococcus marinus]; 0.51 s-1 for reduced ferredoxin (wild-type, pH 7.0, temperature not specified in the publication) [Magnetococcus marinus]; 6.8 s-1 for 2-oxoglutarate (mutant E45Q, pH 7.5, temperature not specified in the publication) [Magnetococcus marinus]; 10.8 s-1 for 2-oxoglutarate (wild-type, pH 7.0, temperature not specified in the publication) [Magnetococcus marinus]; 11.2 s-1 for CoA (wild-type, pH 7.0, temperature not specified in the publication) [Magnetococcus marinus]; 12.3 s-1 for oxidized ferredoxin (wild-type, pH 7.0, temperature not specified in the publication) [Magnetococcus marinus]; 17.8 s-1 for 2-oxoglutarate (mutant Y436F, pH 7.5, temperature not specified in the publication) [Magnetococcus marinus]; 22.2 s-1 for 2-oxoglutarate (wild-type, pH 7.5, temperature not specified in the publication) [Magnetococcus marinus]; 24.7 s-1 for CoA (wild-type, pH 8.5, temperature not specified in the publication) [Magnetococcus marinus]; 30.3 s-1 for 2-oxoglutarate (wild-type, pH 8.5, temperature not specified in the publication) [Magnetococcus marinus]
kcat/KM: 4.5 mM-1 s-1 for 2-oxoglutarate (wild-type, pH 7.5, temperature not specified in the publication) [Magnetococcus marinus]; 6.9 mM-1 s-1 for 2-oxoglutarate (wild-type, pH 8.5, temperature not specified in the publication) [Magnetococcus marinus]; 9.9 mM-1 s-1 for 2-oxoglutarate (mutant Y436F, pH 7.5, temperature not specified in the publication) [Magnetococcus marinus]; 11 mM-1 s-1 for 2-oxoglutarate (wild-type, pH 7.0, temperature not specified in the publication) [Magnetococcus marinus]; 11 mM-1 s-1 for 2-oxoglutarate (mutant E45Q, pH 7.5, temperature not specified in the publication) [Magnetococcus marinus]; 14 mM-1 s-1 for succinyl-CoA (wild-type, pH 7.0, temperature not specified in the publication) [Magnetococcus marinus]; 390 mM-1 s-1 for reduced ferredoxin (wild-type, pH 7.0, temperature not specified in the publication) [Magnetococcus marinus]; 1100 mM-1 s-1 for CoA (wild-type, pH 7.0, temperature not specified in the publication) [Magnetococcus marinus]; 3600 mM-1 s-1 for CoA (wild-type, pH 8.5, temperature not specified in the publication) [Magnetococcus marinus]; 6800 mM-1 s-1 for oxidized ferredoxin (wild-type, pH 7.0, temperature not specified in the publication) [Magnetococcus marinus]
Function: physiological function (OGOR operates bidirectionally, both CO2-fixing and 2-oxoglutarate oxidizing, and only ferredoxin Fd1 supports efficient catalysis. Residue Glu45alpha is a mobile residue that impacts catalytic bias toward CO2-fixation although it makes no direct contact with TPP-bound intermediates) [Magnetococcus marinus]
Variants: E45Q (mutation in subunit alpha, residue forms second coordination sphere interactions with Arg63 of subunit beta. Mutant has a lower KM for 2-oxoglutarate than wild-type while kcat is diminished) [Magnetococcus marinus]; Y436F (mutation in subunit alpha, residue forms second coordination sphere interactions with Arg63 of subunit beta. Mutant has a lower KM for 2-oxoglutarate than wild-type while kcat is diminished) [Magnetococcus marinus]
pH optimum: 8.5-10.5 [Magnetococcus marinus]
Crystal structure: structure of both native and substrate-bound forms, to 1.94 and 2.8 A resolution, respectively [Magnetococcus marinus]
Cloning: expression in Escherichia coli [Magnetococcus marinus]
Names used: Mmc1_1749 (gene name, pyruvate flavodoxin/ferredoxin oxidoreductase domain protein) [Magnetococcus marinus]; Mmc1_1750 (gene name, beta subunit) [Magnetococcus marinus]; OGOR [Magnetococcus marinus]